Organism: Homo sapiens
Source: UniProt tissue, tissue

Members (11):
1. CABIN1, CD302, CNPY2, ELF5, FGD4, PAFAH2, PHB1, RHOJ, SERPINB6, TAFAZZIN, TFDP2

Category: Different tissues